Organism: Pseudomonas aeruginosa PAO1
Source: PAMDB

Reactions of these enzymes among the pathway's metabolites:
1. fructose 1,6-bisphosphate <=> glycerone phosphate + D-glyceraldehyde 3-phosphate; enzyme: fructose-1,6-bisphosphate aldolase Fructose-1,6-bisphosphate triosephosphate-lyase (fda), probable aldolase (PA3430), probable aldolase (PA2843), probable aldolase 4-hydroxy-2-oxoglutarate aldolase; 2-keto-3-deoxy-6-phosphogluconate aldolase (PA3131)

Proteins:
Fructose-1,6-bisphosphatase class 1 (fbp, PA5110); Phosphoglycerate kinase (pgk, PA0552); Phosphoglucomutase (pgm, PA5131); Glucose-6-phosphate isomerase (pgi, PA4732); Enolase (eno, PA3635); fructose-1,6-bisphosphate aldolase Fructose-1,6-bisphosphate triosephosphate-lyase (fda, PA0555); Triosephosphate isomerase (tpiA, PA4748); Pyruvate kinase I (pykF, PA1498); Phosphoenolpyruvate synthase (ppsA, PA1770); Glyceraldehyde-3-phosphate dehydrogenase A (gapA, PA3195); Pyruvate kinase II (pykA, PA4329); probable aldolase (PA3430); probable glyceraldehyde-3-phosphate dehydrogenase (PA3001); probable glyceraldehyde-3-phosphate dehydrogenase triosephosphate dehydrogenase (PA2323); probable aldolase (PA2843); probable pyruvate carboxylase (PA1400); probable aldolase (PA0224); probable aldolase 4-hydroxy-2-oxoglutarate aldolase; 2-keto-3-deoxy-6-phosphogluconate aldolase (PA3131)

Metabolites:
Hydrogen ion; ATP; ADP; AMP; Water; NADH; NAD+; phosphate; pyruvate; Hydrogen carbonate; oxaloacetate; phosphoenolpyruvate; glycerone phosphate; 3-phospho-D-glycerate; D-glyceraldehyde 3-phosphate; 1,3-bisphospho-D-glycerate; 2-phospho-D-glycerate; β-D-glucose 6-phosphate; β-D-fructofuranose 6-phosphate; fructose 1,6-bisphosphate

Pathway: GLYCOLYSIS+CITRIC-ACID-PWY (GLYCOLYSIS)